Organism: Saccharomyces cerevisiae S288C
General function: signal transduction involved in filamentous growth
Specific function: Plasma membrane osmosensor that activates the high osmolarity glycerol (HOG) MAPK signaling pathway in response to high osmolarity. Detects changes in external osmolarity and activates PBS2 through the stimulation of STE11 and targets PBS2 to the plasma membrane. PBS2 activation leads to changes in glycerol production that helps to balance the intracellular and external osmotic pressures. Activates also HOG1 in response to heat stress and mediates resistance to oxidative stress. Involved in the regulation of the mating pathway. May be a receptor that feeds into the pseudohyphal growth pathway.

Pathways:
Stress-activated signalling pathways: high osmolarity (PW002516); Stress-activated signalling pathways: high osmolarity 1469654356 (PW002970); Stress-activated signalling pathways: high osmolarity test 1 (PW002773); Stress-activated signalling pathways: low osmolarity (PW002515); Stress-activated signalling pathways: starvation test 1 (PW003483)

Gene Ontology:
Function: osmosensor activity; cellular bud; HICS complex; integral component of membrane; cellular bud neck; mating projection tip; signal transduction involved in filamentous growth; MAP-kinase scaffold activity; cellular response to heat; osmosensory signaling pathway; plasma membrane; establishment of cell polarity

Protein: High osmolarity signaling protein SHO1 (SHO1, YER118C, UniProt P40073); also called Osmosensor SHO1, Suppressor of SUA8-1 mutation, Synthetic high osmolarity-sensitive protein 1